Transcription factor: HMBOX1 (homeobox containing 1)
Species: Homo sapiens
Database: OmniPath curated transcription factor targets

Targets, with the resources that list them (1):
- IFNG (interferon gamma): CollecTRI, CytReg, ExTRI, GOA, SIGNOR; PMID 21839858
